Relations of Homo sapiens GOT1 in PathBank, through Pathway Commons
Pathway Commons derived these pairs by rule from the database's reactions. Any PMIDs belong to those reactions, and may not test the pair.

GOT1 catalyses a step that follows the step catalysed by ABAT [PMID 3346220, 7113743, 7460273, 7851425, 11238307, 27827456]; ACLY [PMID 2225456, 2295639, 6930651, 7460273, 22718913]; ASNS [PMID 2225456, 2564390, 2886907, 3346220, 6930651, 7113743 and 3 more]; CAD [PMID 19472, 2225456, 2565865, 3346220, 6930651, 7113743 and 4 more]; EPRS1; FTCD [PMID 2225456, 3346220, 6930651, 7113743, 7460273, 12815595 and 2 more]; GFPT1 [PMID 1460020, 2225456, 3346220, 6930651, 7113743, 7460273 and 4 more]; GGT1; GMPS [PMID 2225456, 3346220, 6930651, 7113743, 7460273, 8089153 and 2 more]; GOT2 [PMID 7460273, 17442055, 21998747, 27827456]; GPT [PMID 1931970, 2225456, 2241899, 3346220, 6930651, 7113743 and 9 more]; GPT2 [PMID 2225456, 3346220, 6930651, 7113743, 7460273, 9866202 and 5 more]; IDH1 [PMID 319948, 894284, 2225456, 2241899, 3003502, 3346220 and 11 more]; MDH2 [PMID 7460273, 20167786]; NADSYN1 [PMID 2225456, 3346220, 6930651, 7113743, 7460273, 12547821 and 2 more]; PCK1; PFAS [PMID 7460273, 8110788, 27827456]; PPAT [PMID 2225456, 3346220, 6930651, 7113743, 7460273, 8106516 and 4 more]; PSAT1 [PMID 2225456, 2241899, 3346220, 6930651, 7113743, 7460273 and 5 more].
GOT1 catalyses a step that precedes the step catalysed by ABAT [PMID 3346220, 7113743, 7460273, 7851425, 11238307, 27827456]; ASNS [PMID 2225456, 2564390, 2886907, 6930651, 7460273]; BBOX1 [PMID 2225456, 3346220, 6930651, 7113743, 7460273, 9753662 and 2 more]; EARS2 [PMID 3346220, 7113743, 7460273]; EPRS1 [PMID 2241899, 3346220, 7113743, 7460273, 8188258, 11443076 and 2 more]; FPGS [PMID 1409616, 2225456, 2241899, 3346220, 6930651, 7113743 and 6 more]; FTCD; GAD1 [PMID 1924293, 2225456, 2241899, 3346220, 6930651, 7113743 and 9 more]; GOT2 [PMID 7460273, 17442055, 21998747, 27827456]; GPT [PMID 1931970, 2225456, 2241899, 3346220, 6930651, 7113743 and 9 more]; GPT2 [PMID 2225456, 3346220, 6930651, 7113743, 7460273, 9866202 and 5 more]; MDH1 [PMID 2225456, 2241899, 2775751, 3052244, 3346220, 6625603 and 10 more]; MDH2 [PMID 7460273, 20167786]; PCK1 [PMID 2225456, 2241899, 2981716, 6930651, 7460273, 8325643 and 6 more]; PPAT; PPCS [PMID 7113743, 15189131]; PSAT1 [PMID 2225456, 2241899, 3346220, 6930651, 7113743, 7460273 and 5 more]; SLC25A22 [PMID 2225456, 2241899, 3346220, 6930651, 7113743, 11897791 and 6 more].